A Model for Circadian Rhythms in Drosophila Incorporating the Formation of a Complex between the PER and TIM Proteins (CellML model, repository biosimulations/biosimulations-physiome)

Publication: PMID 9486845

This model has been built with the differential expressions in Leloup's 1998 paper for a circadian cycle in the case of continuous darkness on the system. The model is a 1.1 modification of the orignal 1.0 model; it uses imports that are reusable in defining equations in the model. Paramters can be changed to reproduce the diagrams in figure 2 and figure 4A-C (by changing v_sP, v_mP, and k_1). The initial conditions (for M_P, M_T, C_N, C, P_0, P_1, P_2, T_0, T_1, T_2) have been set by allowing the model to run till steady state to replicate figure2A. To replicate other figures, the model should be run untill they reach steady state (at least 48h). This file is known to run in OpenCell only.
Abstract: The authors present a model for circadian oscillations of the Period (PER) and Timeless (TIM) proteins in Drosophila. The model for the circadian clock is based on multiple phosphorylation of PER and TIM and on the negative feedback exerted by a nuclear PER-TIM complex on the transcription of the perand tim genes. Periodic behavior occurs in a large domain of parameter space in the form of limit cycle oscillations. These sustained oscillations occur in conditions corresponding to continuous darkness or to entrainment by light-dark cycles and are in good agreement with experimental observations on the temporal variations of PER and TIM and of per and tim mRNAs. Birhythmicity (coexistence of two periodic regimes) and aperiodic oscillations (chaos) occur in a restricted range of parameter values. The results are compared to the predictions of a model based on the sole regulation by PER. Both the formation of a complex between PER and TIM and protein phosphorylation are found to favor oscillatory behavior. Determining how the period depends on several key parameters allows us to test possible molecular explanations proposed for the altered period in the perl and pers mutants. The extended model further allows the construction of phase-response curves based on the light-induced triggering of TIM degradation. These curves, established as a function of both the duration and magnitude of the effect of a light pulse, match the phase-response curves obtained experimentally in the wild type and pers mutant of Drosophila.
A Model for Circadian Rhythms in Drosophila Incorporating the Formation of a Complex between the PER and TIM Proteins, Leloup JC, Goldbeter A, 1998, Journal of Biological Rhythms , 13, 70-87 PubMed ID: 9486845

Component nucleus
  values: v_sP = 1 nanomolar hour, v_mP = 0.7 nanomolar hour, K_IP = 1 nanomolar, K_mP = 0.2 nanomolar, v_sT = 1 nanomolar hour, v_mT = 0.7 nanomolar hour, K_IT = 1 nanomolar, K_mT = 0.2 nanomolar, n = 4, k_dN = 0.01 per hour, C_N = 1.77 nanomolar, M_Pinit = 0.031 nanomolar, M_Tinit = 0.031 nanomolar
  d(C_N)/dtime = k_1 * C - k_2 * C_N - k_dN * C_N
Component cytosol
  values: k_1 = 0.6 per hour, k_2 = 0.2 per hour, k_3 = 1.2 per nanomolar hour, k_4 = 0.6 per hour, k_d = 0.01 per hour, k_dC = 0.01 per hour, C = 0.344 nanomolar
  d(C)/dtime = k_3 * P_2 * T_2 - k_4 * C - k_1 * C + k_2 * C_N - k_dC * C
Component PER
  values: V_1P = 8 nanomolar hour, V_2P = 1 nanomolar hour, V_3P = 8 nanomolar hour, V_4P = 1 nanomolar hour, K_1P = 2 nanomolar, K_2P = 2 nanomolar, K_3P = 2 nanomolar, K_4P = 2 nanomolar, K_dP = 0.2 nanomolar, v_dP = 2 nanomolar hour, k_sP = 0.9 per hour, P_0init = 0.0114 nanomolar, P_1init = 0.0178 nanomolar, P_2init = 0.0322 nanomolar
Component TIM
  values: V_1T = 8 nanomolar hour, V_2T = 1 nanomolar hour, V_3T = 8 nanomolar hour, V_4T = 1 nanomolar hour, K_1T = 2 nanomolar, K_2T = 2 nanomolar, K_3T = 2 nanomolar, K_4T = 2 nanomolar, K_dT = 0.2 nanomolar, v_dT = 2 nanomolar hour, k_sT = 0.9 per hour, T_0init = 0.0114 nanomolar, T_1init = 0.0178 nanomolar, T_2init = 0.0324 nanomolar